# LSM7
Organism: Homo sapiens
Identifier: Q9UK45
Protein name: U6 snRNA-associated Sm-like protein LSm7

Regulation collected from pathway and interaction resources:
- Binding partners, no direction known: DDIT4L [HuRI, IntAct; PMID 25416956, 31515488, 32296183]; EXOSC8 [HPRD, SPIKE; PMID 15231747, 17145710]; LSM1 [HINT, HPRD; PMID 11920408, 19628699, 33961781]; LSM2 [HINT, HPRD, HuRI, IntAct, Lit-BM-17, SPIKE; PMID 11920408, 19628699, 33961781, 14667819, 15231747, 22365833, 32296183, 17145710]; LSM3 [HINT, HPRD, HuRI, IntAct, Lit-BM-17, SPIKE; PMID 11920408, 33961781, 15231747, 22365833, 32296183, 17145710]; LSM4 [HINT, HuRI, IntAct, Lit-BM-17, SPIKE; PMID 26912367, 28781166, 30315277, 30975767, 33243851, 33961781, 38658629, 38778104, 15231747, 21988832, 22365833, 32296183, 11920408, 17145710]; LSM5 [HINT, HPRD, HuRI, IntAct, Lit-BM-17, SPIKE; PMID 26912367, 28781166, 30315277, 30975767, 33243851, 33961781, 34133714, 38658629, 38778104, 11591653, 11920408, 15231747, 22365833, 25416956, 31515488, 32296183, 17145710]; LSM6 [HINT, HPRD, IntAct, Lit-BM-17, SPIKE; PMID 11920408, 33961781, 15231747, 22365833, 17145710]; MYH13 [HPRD, SPIKE; PMID 15231747, 17145710]; NAA38 [HPRD, SPIKE; PMID 11920408, 17145710]; NPY1R [HPRD, SPIKE; PMID 15231747, 17145710]; RAB29 [HPRD, SPIKE; PMID 15231747, 17145710]; SART3 [HINT, Lit-BM-17; PMID 15452143, 19615732, 33961781]; SNRPD3 [HPRD, IntAct, Lit-BM-17, SPIKE; PMID 15231747, 21988832, 22365833, 17145710]; SNRPF [HINT, HuRI, IntAct; PMID 34133714, 35271311, 22365833, 32296183]; TACC1 [HINT, HPRD, IntAct, Lit-BM-17, SPIKE; PMID 12165861, 14603251, 17145710]

Intercellular roles and location: intracellular